Interferons
Homo sapiens, Comparative Toxicogenomics Database, MeSH D007372

Interactions in context:
- [Ribavirin co-treated with Interferons] results in increased expression of EPO protein (PMID 20009130)
